MNXR200450: reaction in the MetaNetX namespace

Reaction: GDP (MNXM1103285) + lacto-N-fucopentaose V (MNXM1560090) + H(+) (MNXM1) = GDP-beta-L-fucose (MNXM1364176) + beta-D-Gal-(1->3)-beta-D-GlcNAc-(1->3)-beta-D-Gal-(1->4)-D-Glc (MNXM733643)
Mass and charge balanced.
Compounds:
- GDP (MNXM1103285; chebi:58189), C10H12N5O11P2, charge -3, SMILES NC1=NC2=C(N=CN2[C@@H]2O[C@H](COP(=O)([O-])OP(=O)([O-])[O-])[C@@H](O)[C@H]2O)C(=O)N1
- lacto-N-fucopentaose V (MNXM1560090; metacycM:CPD-26515), C32H55NO25, charge 0, SMILES CC(=O)N[C@H]1[C@H](O[C@H]2[C@@H](O)[C@@H](CO)O[C@@H](O[C@H]3[C@H](O[C@H]4O[C@@H](C)[C@@H](O)[C@@H](O)[C@@H]4O)[C@@H](O)C(O)O[C@@H]3CO)[C@@H]2O)O[C@H](CO)[C@@H](O)[C@@H]1O[C@@H]1O[C@H](CO)[C@H](O)[C@H](O)[C@H]1O
- H(+) (MNXM1; mnx:PROTON), H, charge 1, SMILES [H+]
- GDP-beta-L-fucose (MNXM1364176; chebi:57273), C16H23N5O15P2, charge -2, SMILES C[C@@H]1O[C@H](OP(=O)([O-])OP(=O)([O-])OC[C@H]2O[C@@H](N3C=NC4=C3N=C(N)NC4=O)[C@H](O)[C@@H]2O)[C@@H](O)[C@H](O)[C@@H]1O
- beta-D-Gal-(1->3)-beta-D-GlcNAc-(1->3)-beta-D-Gal-(1->4)-D-Glc (MNXM733643; chebi:30248), C26H45NO21, charge 0, SMILES CC(=O)N[C@H]1[C@H](O[C@H]2[C@@H](O)[C@@H](CO)O[C@@H](O[C@H]3[C@H](O)[C@@H](O)C(O)O[C@@H]3CO)[C@@H]2O)O[C@H](CO)[C@@H](O)[C@@H]1O[C@@H]1O[C@H](CO)[C@H](O)[C@H](O)[C@H]1O
EC numbers: 2.4.1

The same reaction in each source database:
- MetaCyc RXN-23986: GDP-beta-L-fucose + lacto-N-tetraose => lacto-N-fucopentaose V + GDP + H+
